Optogenetic tools for remote activation of intracellular Ca2+ signaling
Optogenetic approaches to control Ca2+-modulated physiological processes. Nhung T. Nguyen, et al. Curr Opin Physiol. ;17:187-196. PMC7654839, F1

a. Channelrhodopsin-2 (ChR2) as a cation-permeant channel is non-selective toward H+, K+, Na+, and Ca2+.b. OptoXRs as light-sensing rhodopsin-GPCR chimeras. The extracellular and TM regions are derived from a light-sensitive rhodopsin, while intracellular regions from different adrenergic receptors (β2AR or α1AR).c. Blue light-mediated isomerization of the light-absorbing retinal cofactor triggers the conformation change of melanopsin (OPN4) and subsequent activation of Gαq-phospholipase C (PLC) to induce Ca2+ influx via TRPC channel.d. Opto-RTKs as photoactivatable membrane-anchored receptor tyrosine kinases. The intracellular domain of RTKs (FGFR or TrK), is fused to CRY2 or other optical dimerizers, thereby enabling light-inducible clustering to activate downstream signaling, including the PLC pathway and subsequent Ca2+ mobilization.e. LOV2-CaM-M13 hybrid protein as a photoactivatable Ca2+ releaser (PACR). Photostimulation results in the release of bound Ca2+ into the surrounding environment.f. Domain architecture of STIM1. SP, signal peptide; EF, EF-hand Ca2+-binding motif; SAM, sterile alpha motif; TM, transmembrane domain; CC1, coiled-coil domain 1; SOAR, STIM-Orai activating region; PS, proline-serine rich domain; PB, polybasic domain.g. Genetically-encoded Ca2+ channel actuators (GECAs) derived from STIM1.(Left) schematic illustrating functional STIM1-ORAI1 coupling in response to store depletion. Ca2+ depletion within the ER lumen induces oligomerization of the luminal EF-SAM domain to initiate STIM1 activation and triggers conformational switch to expose SOAR/CAD and the C terminal PB domain. Next, STIM1 undergoes further oligomerization and migration toward the PM, a process facilitated by the association between SOAR/CAD and ORAI1, as well as the interaction between positively-charged PB and negatively-charged phosphoinositides embedded in PM. SOAR/CAD is responsible for direct engagement and activation of ORAI channels to mediate Ca2+ influx.(right) Optogenetic engineering to convert store-operated Ca2+ entry (SOCE) into light-operated Ca2+ entry (LOCE). (i) A protein oligomerization-based engineering strategy using various optical dimerizers (Opto-CRAC2) and CRY2-STIM1 fusion proteins (OptoSTIM1, monSTIM1, and eOS1). Upon light illumination, CRY2 or optical dimerizers undergoes oligomerization, mimicking Ca2+ -depletion induced EF-SAM multimerization in ER lumen, to trigger STIM1 activation and the subsequent opening of ORAI Ca2+ channels in the PM. (ii) The design of GECAs based on LOV2 conformational switch (Opto-CRAC1, LOVS1K or BACCS), in which the CC1-SOAR interaction-mediated intramolecular autoinhibition is mimicked by LOV2-SOAR fusion in the dark. Upon photostimulation, LOV2 undergoes conformational changes to expose SOAR/CAD, which engages PM-resident ORAI Ca2+ channel to induce Ca2+ influx.

Candidate Homo sapiens genes, from OCR of the figure and alias matching: AR, ORAI1, CAD, OCA2, SAMD9L, STIM1
